Reactions of EC class 5.3.3 outside named pathways (BKMS-react)

1. a 3-oxo-DELTA5-steroid = a 3-oxo-DELTA4-steroid
   enzyme: steroid DELTA-isomerase (EC 5.3.3.1)
   note: many enzymes also have 3-oxidoreductase activity (see ec 1.1.1.145 or R03176) and convert 3beta-hydroxy-delta5-steroid into 3-oxo-delta4-steroid.   general reaction (see R01837, R02216, R02499, R02840, R03327, R04163, R04678, R04849 and R09920); natural substrates, generic
   ids: KEGG R02644; MetaCyc STEROID-DELTA-ISOMERASE-RXN; BRENDA BR243
2. Isopiperitenone = piperitenone
   enzyme: isopiperitenone DELTA-isomerase (EC 5.3.3.11)
   note: natural substrates
   ids: KEGG R03782; MetaCyc ISOPIPERITENONE-DELTA-ISOMERASE-RXN; BRENDA BR245
3. (5Z,8Z,11Z,14Z,17Z)-icosapentaenoate = (5Z,7E,9E,14Z,17Z)-icosapentaenoate
   enzyme: polyenoic fatty acid isomerase (EC 5.3.3.13); linoleate (10E,12Z)-isomerase (EC 5.3.3.B2)
   note: natural substrates
   ids: KEGG R06502; MetaCyc 5.3.3.13-RXN; BRENDA BR48010
4. lutein = meso-zeaxanthin
   enzyme: lutein isomerase (EC 5.3.3.22)
   note: natural substrates
   ids: MetaCyc RXN-19294; BRENDA BR52373
5. S-methyl-5-thio-D-ribulose 1-phosphate = S-methyl-1-thio-D-ribulose 5-phosphate
   enzyme: S-methyl-5-thioribulose 1-phosphate isomerase (EC 5.3.3.23)
   note: natural substrates
   ids: MetaCyc RXN-21321; BRENDA BR53248
6. (13E)-(15S)-15-hydroxy-9-oxoprosta-10,13-dienoate = (13E)-(15S)-15-hydroxy-9-oxoprosta-11,13-dienoate
   enzyme: prostaglandin-A1 DELTA-isomerase (EC 5.3.3.9)
   note: natural substrates
   ids: KEGG R04565; MetaCyc PROSTAGLANDIN-A1-DELTA-ISOMERASE-RXN; BRENDA BR7
7. 3-cis-octenoyl-CoA = 2-trans-octenoyl-CoA
   enzyme: DELTA3-DELTA2-enoyl-CoA isomerase (EC 5.3.3.8)
   note: natural substrates
   ids: MetaCyc RXN-18752; SABIO-RK 9702; BRENDA BS368274
8. muconolactone = (5-oxo-4,5-dihydrofuran-2-yl)acetic acid
   enzyme: muconolactone DELTA-isomerase (EC 5.3.3.4)
   note: natural substrates
   ids: KEGG R04260; BRENDA BS1098
9. 4-Carboxy-2-oxo-3-hexenedioate <=> (1E,3E)-4-Hydroxybuta-1,3-diene-1,2,4-tricarboxylate
   enzyme: 5-carboxymethyl-2-hydroxymuconate DELTA-isomerase (EC 5.3.3.10)
   note: natural substrates
   ids: KEGG R04482
10. 4alpha-Methylcholesta-8-en-3beta-ol <=> Methostenol
   enzyme: cholestenol DELTA-isomerase (EC 5.3.3.5)
   note: natural substrates
   ids: KEGG R04671
11. Cholesterol + NAD+ <=> Cholest-4-en-3-one + NADH + H+
   enzyme: steroid DELTA-isomerase (EC 5.3.3.1)
   note: natural substrates, multi-step reaction
   ids: 
12. (2Z,3Z)-deca-2,3-dienoyl-N-acetylcysteamine = 3-decynoyl-N-acetylcysteamine
   enzyme: DELTA3-DELTA2-enoyl-CoA isomerase (EC 5.3.3.8)
   note: natural substrates
   ids: MetaCyc RXN-18751
13. 3-[(4R)-4-hydroxycyclohexa-1,5-dien-1-yl]-2-oxopropanoate = (3Z)-3-[(4R)-4-hydroxycyclohex-2-en-1-ylidene]-2-oxopropanoate
   enzyme: 3-[(4R)-4-hydroxycyclohexa-1,5-dien-1-yl]-2-oxopropanoate isomerase (EC 5.3.3.19)
   note: natural substrates
   ids: BRENDA BS429156
14. (3Z)-enoyl CoA = (2Z)-enoyl CoA
   enzyme: DELTA3-DELTA2-enoyl-CoA isomerase (EC 5.3.3.8)
   note: natural substrates
   ids: BRENDA BS444096
15. linoleic acid = (10E,12Z)-octadeca-10,12-dienoic acid
   enzyme: linoleate (10E,12Z)-isomerase (EC 5.3.3.B2)
   note: natural substrates
   ids: BRENDA BR49035
16. (5S,6S)-6-amino-5-hydroxycyclohexa-1,3-diene-1-carboxylic acid = (1R,6S)-6-amino-5-hydroxycyclohexa-2,4-diene-1-carboxylic acid
   enzyme: trans-2,3-dihydro-3-hydroxyanthranilate isomerase (EC 5.3.3.17)
   note: natural substrates
   ids: BRENDA BS444097
17. zymosterol = cholesta-7,24-dienol
   enzyme: cholestenol DELTA-isomerase (EC 5.3.3.5)
   note: natural substrates
   ids: BRENDA BS368684